A KEGG ortholog group

Functional classification
KEGG Orthology (KO) > Brite Hierarchies > Protein families: genetic information processing > Membrane trafficking
Membrane trafficking > Endosome - Lysosome transport > Endosomal sorting complexes required for transport (ESCRT) > ESCRT associated proteins

The ortholog described above: ubiquitin-associated protein 1-like
KEGG ortholog K28543
Symbol: UBAP1L

Genes in model organisms
Homo sapiens (human): UBAP1L
Mus musculus (house mouse): Ubap1l
Rattus norvegicus (rat): Ubap1l
Danio rerio (zebrafish): ubap1la, ubap1lb

References
Han JH et al. Loss-of-function variants in UBAP1L cause autosomal recessive retinal degeneration. Genet Med 26:101106 (2024) doi:10.1016/j.gim.2024.101106
